Organism: Geotalea uraniireducens (strain Rf4) (Geobacter uraniireducens)

Sub-pathway: dimethylallyl diphosphate from (2E)-4-hydroxy-3-methylbutenyl diphosphate
Step 1 of 1: 4-hydroxy-3-methylbut-2-enyl diphosphate reductase, gene ispH (Gura_1466), UniProt A5GE10, EC 1.17.7.4
  isopentenyl diphosphate + 2 oxidized [2Fe-2S]-[ferredoxin] + H2O = (2E)-4-hydroxy-3-methylbut-2-enyl diphosphate + 2 reduced [2Fe-2S]-[ferredoxin] + 2 H(+) [RHEA:24488]
  dimethylallyl diphosphate + 2 oxidized [2Fe-2S]-[ferredoxin] + H2O = (2E)-4-hydroxy-3-methylbut-2-enyl diphosphate + 2 reduced [2Fe-2S]-[ferredoxin] + 2 H(+) [RHEA:24825]
  Cofactors: [4Fe-4S] cluster
  Function: Catalyzes the conversion of 1-hydroxy-2-methyl-2-(E)-butenyl 4-diphosphate (HMBPP) into a mixture of isopentenyl diphosphate (IPP) and dimethylallyl diphosphate (DMAPP). Acts in the terminal step of the DOXP/MEP pathway for isoprenoid precursor biosynthesis.
  Evidence for the pathway: by sequence model

Pathway: dimethylallyl diphosphate biosynthesis (isoprenoid biosynthesis) in Geotalea uraniireducens (strain Rf4) (Geobacter uraniireducens).
